MNXR121503: reaction in the MetaNetX namespace

Reaction: CO2 (MNXM13) + 2-oxopentanoate (MNXM4302) = 3-ethyl-2-oxosuccinate (MNXM164223) + H(+) (MNXM1)
Mass and charge balanced.

The same reaction in each source database:
- MetaCyc RXN-18211: 3-ethyl-2-oxosuccinate + H+ => 2-oxovalerate + CO2
- ModelSEED rxn43937: H+ + 3-ethyl-2-oxosuccinate = CO2 + 2-Oxovalerate
